Ligand: α-MSH
Type: peptide

Targets:
MC1 receptor [MC1R] (agonist, full agonist; pIC50 8.4; human; PMID 12007532)
MC3 receptor [MC3R] (agonist, full agonist; pKi 8.0-8.4; human; PMID 10358030, 10493100)
MC4 receptor [MC4R] (agonist, full agonist; pKi 7.4-8.0; human; PMID 10493100, 11101306)
MC5 receptor [MC5R] (agonist, full agonist; pKd 6.9; human; PMID 12007532)